BQ 485
organism not stated, Comparative Toxicogenomics Database, MeSH C083116

Interactions in context:
- [BQ 485 binds to and results in decreased activity of EDNRA protein] inhibits the reaction [EDN1 protein results in decreased susceptibility to Doxorubicin] (PMID 14736733)
- BQ 485 binds to and results in decreased activity of EDNRA protein (PMID 14736733, 15093706, 15357834)
